streptovaricin C (cpd48343) in ModelSEED biochemistry

formula C40H51NO14, charge 0, mass 769.841; SMILES COC(=O)[C@@H]1[C@H](O)[C@H](C)[C@@H](O)[C@H](C)/C=C\C=C(/C)C(=O)Nc2c(C)c(OC(C)=O)c3c(c2O)C(=O)C(C)=C2OCOC(=C23)/C(C)=C\[C@](C)(O)[C@@H](O)[C@@H](C)[C@H]1O; InChIKey JDECNKBYILMOLE-YJPXBMRVSA-N

MetaCyc CPD-21851

Formed in:
- 7,8-didehydro-3-methylprostreptovaricin => streptovaricin C (rxn59415)
Consumed in:
- O2 + 2 H+ + 2 Reduced-ferredoxins + streptovaricin C <=> H2O + 2 Oxidized-ferredoxins + streptovaricin G (rxn58161)